Regulon: HrcA regulon
Species: Lactobacillus brevis ATCC 367
Database: RegPrecise 3
Biological process: Heat shock response
Effector: Heat shock
Regulator family: HrcA
Regulator locus tag: LVIS_1331
Regulog: HrcA - Lactobacillaceae
Regulator type: Transcription factor
Regulation mode: repressor
Size: 7 genes in 3 operons
Method: comparative genomics reconstruction; positions are relative to the first gene's start codon

Regulated operons:
- hrcA-grpE-dnaK-dnaJ. Sites: TTAGCACTTAATTACGTTGATTGCTAA at -127 (score 6.1); TTAGCACTTGTGTTGTTTGAGTGCTAA at -43 (score 6.9). Genes: hrcA (LVIS_1331): Heat shock response transcriptional regulator HrcA, HrcA family; grpE (LVIS_1330): Heat shock protein GrpE; dnaK (LVIS_1329): Chaperone protein DnaK; dnaJ (LVIS_1328): Chaperone protein DnaJ.
- groS-groL. Site: TTAGCACTTATGTTAGTCAAGTGCTAA at -62 (score 6.4). Genes: groS (LVIS_0617): Heat shock protein 60 family co-chaperone GroES; groL (LVIS_0618): Heat shock protein 60 family chaperone GroEL.
- clpL. Site: TTAGCATTCTATTGACGAGAGTGCTAG at -205 (score 6.4). Genes: clpL (LVIS_1554): ATP-dependent Clp protease, ATP-binding subunit.
